Caption: Two paths to the widespread distribution of a small molecule: multiple origins or HGT. At the top, the arrows indicate that there are several biosynthetic pathways for IAA that evolved independently by repurposing enzymes that catalyze standard chemical reactions. Along the bottom, a single arrow represents the single evolutionary origin of the biosynthetic pathway for pyrrolnitrin, which requires more specialized enzymes.
Paper: Gene Flow and Molecular Innovation in Bacteria. Antonio C. Ruzzini, et al. Curr Biol. ;26(18):R859-R864. PMC5076561, F1
Pathway figure: Two paths to the widespread distribution of a small molecule: multiple origins or HGT
